calcium silicate
Mus musculus, Comparative Toxicogenomics Database, MeSH C031293

Calcium silicate results in increased expression of mRNA:
- Adipoq, Alb, Ambp, Ankrd39, Aoah, Apoa2, Apob, Aste1, Bmal1, Ca3, Ces1a, Chrnb3, Clca1, Cybb, Cyp3a41b, Cyp3a44, Defa29, Defb45, Dhx35, Dpp10, Epb42, Sack1h, Fgg, Fgl1, Gc, Glt8d1, H3c8, Hpcal1, Ighg3, Ighm, Igh-VJ558, Kat8, Malt1, Matk, Mettl8, Mup1, Mup10, Mup11, Mup18, Mup5, Naa38, Nop53, Ntrk3, Oaf, Oas1b, Ormdl2, Osbpl3, Pantr2, Phgdh, Pik3cg, Plaa, Pmm2, Prl3b1, Rhobtb2, Rwdd3, Scgb3a1, Serpina1a, Serpina1b, Serpina1e, Serpinb6c, Slc6a13, Taf10, Them7, Tmem171, Tmem54, Tmod4, Trp53, Vmn2r24, Vps35l, Xlr5c, Zmynd8 (PMID 29279043)

Calcium silicate results in decreased expression of mRNA:
- Armcx2, Bcl9l, Bgn, Bptf, Capns1, Ddo, H1f2, Hlf, Hmg20b, Ipmk, Kank4, Kcnmb4, Klhl2, Ldb1, Lmo7, Ltn1, Mfsd11, Nanp, Nr1d1, Nr1d2, P4ha2, Pag1, Per3, Pfkfb3, Prpf19, Rnmt, Rps25, Schip1, Sgms1, Slc1a5, Slc38a10, Snord61, Ssbp3, Tuba1c, Zc3h12a (PMID 29279043)

Interactions in context:
- [Zinc binds to calcium silicate] which results in increased expression of ALPL mRNA (PMID 23483914)
- [Zinc binds to calcium silicate] which results in increased expression of COL1A1 mRNA (PMID 23483914)
- [Zinc binds to calcium silicate] which results in increased expression of IGF1 mRNA (PMID 23483914)
- [Zinc binds to calcium silicate] which results in increased expression of TGFB1 mRNA (PMID 23483914)

Effects on cell and tissue processes:
- calcium silicate results in increased leukocyte migration involved in inflammatory response, in Lung (PMID 29279043)
